# anti-BHC110 complex

Organism: Homo sapiens

## Subunits
Lysine-specific histone demethylase 1A (KDM1A, UniProt O60341), EC 1.-.-.-. Histone demethylase that demethylates both 'Lys-4' (H3K4me) and 'Lys-9' (H3K9me) of histone H3, thereby acting as a coactivator or a corepressor, depending on the context. Acts by oxidizing the substrate by FAD to generate the corresponding imine that is subsequently hydrolyzed. Acts as a corepressor by mediating demethylation of H3K4me, a specific tag for epigenetic transcriptional activation. Demethylates both mono- (H3K4me1) and di-methylated (H3K4me2) H3K4me. May play a role in the repression of neuronal genes. Alone, it is unable to demethylate H3K4me on nucleosomes and requires the presence of RCOR1/CoREST to achieve such activity. Also acts as a coactivator of androgen receptor (ANDR)-dependent transcription, by being recruited to ANDR target genes and mediating demethylation of H3K9me, a specific tag for epigenetic transcriptional repression. The presence of PRKCB in ANDR-containing complexes, which mediates phosphorylation of 'Thr- 6' of histone H3 (H3T6ph), a specific tag that prevents demethylation H3K4me, prevents H3K4me demethylase activity of KDM1A. Demethylates di-methylated 'Lys-370' of p53/TP53 which prevents interaction of p53/TP53 with TP53BP1 and represses p53/TP53-mediated transcriptional activation. Demethylates and stabilizes the DNA methylase DNMT1. Required for gastrulation during embryogenesis
Genetic suppressor element 1 (GSE1, UniProt Q14687)
General transcription factor II-I (GTF2I, UniProt P78347). Interacts with the basal transcription machinery by coordinating the formation of a multiprotein complex at the C-FOS promoter, and linking specific signal responsive activator complexes. Promotes the formation of stable high-order complexes of SRF and PHOX1 and interacts cooperatively with PHOX1 to promote serum-inducible transcription of a reporter gene deriven by the C-FOS serum response element (SRE). Acts as a coregulator for USF1 by binding independently two promoter elements, a pyrimidine-rich initiator (Inr) and an upstream E-box. Required for the formation of functional ARID3A DNA-binding complexes and for activation of immunoglobulin heavy-chain transcription upon B-lymphocyte activation.
Histone deacetylase 1 (HDAC1, UniProt Q13547), EC 3.5.1.98. Responsible for the deacetylation of lysine residues on the N-terminal part of the core histones (H2A, H2B, H3 and H4). Histone deacetylation gives a tag for epigenetic repression and plays an important role in transcriptional regulation, cell cycle progression and developmental events. Histone deacetylases act via the formation of large multiprotein complexes. Deacetylates SP proteins, SP1 and SP3, and regulates their function. Component of the BRG1-RB1-HDAC1 complex, which negatively regulates the CREST-mediated transcription in resting neurons. Upon calcium stimulation, HDAC1 is released from the complex and CREBBP is recruited, which facilitates transcriptional activation. Deacetylates TSHZ3 and regulates its transcriptional repressor activity. Deacetylates 'Lys-310' in RELA and thereby inhibits the transcriptional activity of NF-kappa-B. Deacetylates NR1D2 and abrogates the effect of KAT5-mediated relieving of NR1D2 transcription repression activity. Component of a RCOR/GFI/KDM1A/HDAC complex that suppresses, via histone deacetylase (HDAC) recruitment, a number of genes implicated in multilineage blood cell development. Involved in CIART-mediated transcriptional repression of the circadian transcriptional activator: CLOCK-ARNTL/BMAL1 heterodimer. Required for the transcriptional repression of circadian target genes, such as PER1, mediated by the large PER complex or CRY1 through histone deacetylation.
Histone deacetylase 2 (HDAC2, UniProt Q92769), EC 3.5.1.98. Forms transcriptional repressor complexes by associating with MAD, SIN3, YY1 and N-COR. Interacts in the late S-phase of DNA-replication with DNMT1 in the other transcriptional repressor complex composed of DNMT1, DMAP1, PCNA, CAF1. Deacetylates TSHZ3 and regulates its transcriptional repressor activity
SWI/SNF-related matrix-associated actin-dependent regulator of chromatin subfamily E member 1-related (HMG20B, UniProt Q9P0W2). Required for correct progression through G2 phase of the cell cycle and entry into mitosis. Required for RCOR1/CoREST mediated repression of neuronal specific gene promoters.
PHD finger protein 21A (PHF21A, UniProt Q96BD5). Component of the BHC complex, a corepressor complex that represses transcription of neuron-specific genes in non-neuronal cells. The BHC complex is recruited at RE1/NRSE sites by REST and acts by deacetylating and demethylating specific sites on histones, thereby acting as a chromatin modifier. In the BHC complex, it may act as a scaffold. Inhibits KDM1A-mediated demethylation of 'Lys-4' of histone H3 in vitro, suggesting a role in demethylation regulation.
REST corepressor 1 (RCOR1, UniProt Q9UKL0). Essential component of the BHC complex, a corepressor complex that represses transcription of neuron-specific genes in non-neuronal cells. The BHC complex is recruited at RE1/NRSE sites by REST and acts by deacetylating and demethylating specific sites on histones, thereby acting as a chromatin modifier. In the BHC complex, it serves as a molecular beacon for the recruitment of molecular machinery, including MeCP2 and SUV39H1, that imposes silencing across a chromosomal interval. Plays a central role in demethylation of Lys-4 of histone H3 by promoting demethylase activity of KDM1A on core histones and nucleosomal substrates. It also protects KDM1A from the proteasome. Component of a RCOR/GFI/KDM1A/HDAC complex that suppresses, via histone deacetylase (HDAC) recruitment, a number of genes implicated in multilineage blood cell development and controls hematopoietic differentiation.
Zinc finger MYM-type protein 2 (ZMYM2, UniProt Q9UBW7). May function as a transcription factor.
Zinc finger MYM-type protein 3 (ZMYM3, UniProt Q14202). Plays a role in the regulation of cell morphology and cytoskeletal organization.
Zinc finger protein 217 (ZNF217, UniProt O75362). Binds to the promoters of target genes and functions as repressor. Promotes cell proliferation and antagonizes cell death. Promotes phosphorylation of AKT1 at 'Ser-473'.